Text mining of the figure suggests these Homo sapiens genes: KLHL21, IL6R, DUSP5, DUSP6, SOX9, JUN, IL6, IL11, DUSP1, FOSB, SOX2, NFATC2, IL36G, IL24, DUSP8, BCL2, STAT1, STAT3, IL23A, FOS
Text mining of the figure suggests these Mus musculus genes: Klhl21, Dusp5, Dusp6, Sox9, Jun, Il6, Il11, Dusp1, Fosb, Sox2, Nfatc2, Il36g, Il24, Dusp8, Bcl2, Stat1, Stat3, Myc, Il23a, Fos

Caption: Cytokine signaling pathway involved in SSTP1 response (A) STAT/.JAK, JNK/AP1 MAPK1/2, and AKT pathways are reported to be downstream of Cytokine signaling. Heat map showing differential expression of molecules involved in cytokine signaling are shown. (B) Schematic diagram of cytokine signaling pathway in SSTP1 response.
Paper: SSTP1, a Host Defense Peptide, Exploits the Immunomodulatory IL6 Pathway to Induce Apoptosis in Cancer Cells. Shyla Gopalakrishnan, et al. Front Immunol. 2021;12:740620. PMC8639500, F4
Pathway figure: SSTP1, a Host Defense Peptide, Exploits the Immunomodulatory IL6 Pathway to Induce Apoptosis in Cancer Cells
